Drug: Cefozopran hydrochloride (JP19)
KEGG drug D02233
Also called: Firstcin (TN)

## Properties
Formula: C19H18N9O5S2. Cl
Exact mass: 551.0561
Mol weight: 551.99

## Efficacy
Antibacterial, Cell wall biosynthesis inhibitor

## Targets
penicillin binding protein

## Pathways of the targets
Peptidoglycan biosynthesis (ko00550)

## Interactions
Drug interaction

## Class
Antibacterial
DG01710  beta-Lactam antibiotic
DG01714  Cephalosporin skeleton group
DG01488  Cephem
DG01777  Fourth-generation cephalosporin
DG01804  Oxyimino beta-lactam

## Classification
Anatomical Therapeutic Chemical (ATC) classification > J ANTIINFECTIVES FOR SYSTEMIC USE > J01 ANTIBACTERIALS FOR SYSTEMIC USE > J01D OTHER BETA-LACTAM ANTIBACTERIALS > J01DE Fourth-generation cephalosporins > J01DE03 Cefozopran
Therapeutic category of drugs in Japan > 6  Agents against pathologic organisms and parasites > 61  Antibiotics > 613  Acting mainly on gram-positive and gram-negative bacteria > 6132  Cephem antibioitics
Drug groups > Antibacterial > DG01710  beta-Lactam antibiotic > DG01714  Cephalosporin skeleton group > DG01488  Cephem > DG00588  Cefozopran
Drug groups > Antibacterial > DG01777  Fourth-generation cephalosporin > DG00588  Cefozopran
Drug groups > Antibacterial > DG01804  Oxyimino beta-lactam > DG00588  Cefozopran
Drug classes > Antibacterial > DG01488  Cephem
Antimicrobials > Antibacterials > Cell wall biosynthesis inhibitor, beta-lactam > Fourth-generation cephalosporin
Drugs listed in the Japanese Pharmacopoeia > Chemicals

## Comment
Therapeutic category: 6132
ATC code: J01DE03
Chemical structure group: DG00588
Product (DG00588): D02233<JP>

## Cross-references
CAS: 113981-44-5
PubChem: 7849292
LigandBox: D02233
